MNXR94973: 3 Phospho D glycerate transport inout via proton symport

Reaction: PMF (MNXM01) [side 1] + (2R)-3-phosphoglycerate (MNXM727604) [side 1] = PMF (MNXM01) [side 2] + (2R)-3-phosphoglycerate (MNXM727604) [side 2]
Mass and charge balanced. Transport between compartments.

The same reaction in each source database:
- BiGG 3PGt6 (3 Phospho D glycerate transport inout via proton symport): 3-Phospho-D-glycerate [cytosol] + H+ [cytosol] = H+ [extracellular] + 3-Phospho-D-glycerate [extracellular]
- ModelSEED rxn05479 (3-Phospho-D-glycerate transport in/out via proton symport; 3PGt6): H+ [outside] + 3-Phosphoglycerate [outside] = H+ [inside] + 3-Phosphoglycerate [inside]
- ModelSEED rxn30228 (3-Phospho-D-glycerate transport in/out via proton symport (extracellular to periplasm); 3-Phospho-D-glycerate transport in/out via proton symport; 3PGt6ex): H+ [inside] + 3-Phosphoglycerate [inside] = H+ [outside] + 3-Phosphoglycerate [outside]
- ModelSEED rxn30229 (3-Phospho-D-glycerate transport in/out via proton symport (periplasm); 3-Phospho-D-glycerate transport in/out via proton symport; 3PGt6pp): H+ [outside] + 3-Phosphoglycerate [outside] = H+ [inside] + 3-Phosphoglycerate [inside]
